Regulog: LiuR - Pseudomonadaceae
Species: Pseudomonadaceae
Database: RegPrecise 3
Biological process: Branched-chain amino acid degradation
Regulator family: MerR
Regulator type: Transcription factor
Regulation mode: repressor
Genomes: Azotobacter vinelandii AvOP (6 genes); Pseudomonas putida KT2440 (7 genes); Pseudomonas aeruginosa PAO1 (7 genes); Pseudomonas fluorescens Pf-5 (7 genes); Pseudomonas syringae pv. tomato str. DC3000 (6 genes); Pseudomonas stutzeri A1501 (11 genes); Pseudomonas entomophila L48 (7 genes); Pseudomonas mendocina ymp (6 genes)
Most common sites: GTTTACGTTAACGTAAAG, CTTTACGTTAACGTAAAC, ATTTACGTTTACGTAAAG, CTTGACGTATACGTCAAC, CTTTACGTAAACGTAAAT, CTTTACGTTAACGTAAAG

Regulated gene orthologs, most conserved first:
- liuA (Isovaleryl-CoA dehydrogenase (EC 1.3.99.10)): 8 of 8 genomes (Avin_49560, PP4064, PA2015, PFL_3936, PSPTO2739, PST_3213, PSEEN3386, Pmen_2033)
- liuB (Methylcrotonyl-CoA carboxylase carboxyl transferase subunit (EC 6.4.1.4)): 8 of 8 genomes (Avin_49550, PP4065, PA2014, PFL_3937, PSPTO2738, PST_3214, PSEEN3387, Pmen_2032)
- liuC (Methylglutaconyl-CoA hydratase (EC 4.2.1.18)): 8 of 8 genomes (Avin_49530, PP4066, PA2013, PFL_3938, PSPTO2737, PST_3215, PSEEN3388, Pmen_2031)
- liuD (Methylcrotonyl-CoA carboxylase biotin-containing subunit (EC 6.4.1.4)): 8 of 8 genomes (Avin_49520, PP4067, PA2012, PFL_3939, PSPTO2736, PST_3216, PSEEN3389, Pmen_2030)
- liuE (Hydroxymethylglutaryl-CoA lyase (EC 4.1.3.4)): 8 of 8 genomes (Avin_49510, PP3540, PA2011, PFL_3934, PSPTO2742, PST_3217, PSEEN2983, Pmen_2029)
- liuR (Predicted transcriptional regulator LiuR of leucine degradation pathway, MerR family): 7 of 8 genomes (Avin_49570, PP3539, PA2016, PFL_3933, PSPTO2743, PSEEN2982, Pmen_2034)
- aacS (Acetoacetyl-CoA synthetase (EC 6.2.1.16)): 5 of 8 genomes (PP4063, PA2557, PFL_3935, PST_3211, PSEEN3384)
- livG (Branched-chain amino acid ABC transporter, ATP-binding protein LivG): 1 of 8 genomes (PST_3208)
- livF (Branched-chain amino acid ABC transporter, ATP-binding protein LivF): 1 of 8 genomes (PST_3207)
- livK (Branched-chain amino acid ABC transporter, periplasmic component LivK): 1 of 8 genomes (PST_3206)
- livH (Branched-chain amino acid ABC transporter, permease protein LivH): 1 of 8 genomes (PST_3205)
- livM (Branched-chain amino acid ABC transporter, permease protein LivM): 1 of 8 genomes (PST_3204)
